N(7)-methylguanine-tRNA biosynthesis in Clostridium novyi (strain NT)

Class: tRNA modification

Member: tRNA (guanine-N(7)-)-methyltransferase, gene trmB (NT01CX_0357), UniProt A0Q2J7, EC 2.1.1.33
  guanosine(46) in tRNA + S-adenosyl-L-methionine = N(7)-methylguanosine(46) in tRNA + S-adenosyl-L-homocysteine [RHEA:42708]
  Function: Catalyzes the formation of N(7)-methylguanine at position 46 (m7G46) in tRNA.
  Evidence for the pathway: by sequence model
